# CHMFL-KIT-64
Type: synthetic organic

Targets:
colony stimulating factor 1 receptor [CSF1R] (inhibitor, inhibition; pIC50 7.7; human; PMID 31250638)
discoidin domain receptor tyrosine kinase 1 [DDR1] (inhibitor, inhibition; pIC50 6.9; human; PMID 31250638)
fms related receptor tyrosine kinase 4 [FLT4] (inhibitor, inhibition; pIC50 6.9; human; PMID 31250638)
KIT proto-oncogene, receptor tyrosine kinase [KIT] (inhibitor, inhibition; pIC50 8.4; human; PMID 31250638)
platelet derived growth factor receptor alpha [PDGFRA] (inhibitor, inhibition; pIC50 7.6; human; PMID 31250638)
platelet derived growth factor receptor beta [PDGFRB] (inhibitor, inhibition; pIC50 7.0; human; PMID 31250638)